DUSP23 (dual specificity phosphatase 23)
Signalling relations curated in SPIKE. Organism: Homo sapiens.

- Interacts with: RPL8 (IP) [PMID 16169070]